iCBG21FR (BioModels MODEL2102050001): G cgb00361
Organism: Corynebacterium glutamicum ATCC 13032
10 reactions and 5 genes.

1. Alcohol dehydrogenase (glycerol) (ALCD19), EC 1.1.1.72, 1.1.1.21
   NADH + D-Glyceraldehyde + H+ ⇌ NAD+ + Glycerol  (cytosol)
   Genes: lcl_NC_006958_1_prot_WP_011015597_1_2920

2. Alcohol dehydrogenase (butanol) (ALCD4), EC 1.1.1.-
   Butanol + NAD+ ⇌ NADH + H+ + Butanal  (cytosol)
   Genes: lcl_NC_006958_1_prot_WP_011015597_1_2920

3. Aldose reductase (acetol) (ALR3)
   Acetol + H+ + NADPH → (S)-Propane-1,2-diol + NADP+  (cytosol)
   Genes: lcl_NC_006958_1_prot_WP_011015597_1_2920

4. Catechol 1,2-dioxygenase; (CATDOX), EC 1.13.11.1
   Catechol + O2 → 2 H+ + Cis,cis-Muconate  (cytosol)
   Genes: lcl_NC_006958_1_prot_WP_011015093_1_2285

5. Muconate cycloisomerase (MUCCYCI), EC 5.5.1.1
   Cis,cis-Muconate + H+ ⇌ Mucolactone  (cytosol)
   Genes: lcl_NC_006958_1_prot_WP_011015092_1_2284

6. Choline dehydrogenase (CHOLD), EC 1.1.1.1, 1.1.1.-
   NAD+ + Choline → NADH + Betaine aldehyde + H+  (cytosol)
   Genes: lcl_NC_006958_1_prot_WP_011014164_1_1124

7. Alcohol dehydrogenase  reverse rxn  acetaldehyde   ethanol (ALCD2ir), EC 1.1.1.1, 1.1.1.71
   NADH + Acetaldehyde + H+ → NAD+ + Ethanol  (cytosol)
   Genes: lcl_NC_006958_1_prot_WP_011014164_1_1124 or lcl_NC_006958_1_prot_WP_011015397_1_2680

8. Alcohol dehydrogenase (ethanol) (ALCD2x), EC 1.1.1.1, 1.1.1.71
   Ethanol + NAD+ ⇌ NADH + H+ + Acetaldehyde  (cytosol)
   Genes: lcl_NC_006958_1_prot_WP_011014164_1_1124 or lcl_NC_006958_1_prot_WP_011015397_1_2680 or lcl_NC_006958_1_prot_WP_011015597_1_2920

9. ALCD3
   1-Propanol + NAD+ ⇌ NADH + H+ + Propanal  (cytosol)
   Genes: lcl_NC_006958_1_prot_WP_011015597_1_2920

10. Alcohol dehydrogenase Propanal (ALCD3ir), EC 1.1.1.51, 1.1.1.2, 1.1.1.1, 1.1.1.202, 1.1.1.21
   NADH + H+ + Propanal ⇌ 1-Propanol + NAD+  (cytosol)
   Genes: lcl_NC_006958_1_prot_WP_011015597_1_2920